RHEA:37915: 1-(9Z-octadecenoyl)-glycerol + (9Z)-octadecenoyl-CoA = 1,2-di-(9Z-octadecenoyl)-glycerol + CoA

Left side:
- 1-(9Z-octadecenoyl)-glycerol [1-oleoylglycerol]: CHEBI:75342; formula C21H40O4, charge 0; SMILES CCCCCCCC/C=C\CCCCCCCC(=O)OCC(O)CO
- (9Z)-octadecenoyl-CoA [oleoyl-CoA(4−)]: CHEBI:57387; formula C39H64N7O17P3S, charge -4; SMILES CCCCCCCC/C=C\CCCCCCCC(=O)SCCNC(=O)CCNC(=O)[C@H](O)C(C)(C)COP(=O)([O-])OP(=O)([O-])OC[C@H]1O[C@@H](n2cnc3c(N)ncnc32)[C@H](O)[C@@H]1OP(=O)([O-])[O-]
Right side:
- 1,2-di-(9Z-octadecenoyl)-glycerol [1,2-dioleoylglycerol]: CHEBI:52323; formula C39H72O5, charge 0; SMILES CCCCCCCC/C=C\CCCCCCCC(=O)OCC(CO)OC(=O)CCCCCCC/C=C\CCCCCCCC
- CoA [coenzyme A(4−)]: CHEBI:57287; formula C21H32N7O16P3S, charge -4; SMILES CC(C)(COP(=O)([O-])OP(=O)([O-])OC[C@H]1O[C@@H](n2cnc3c(N)ncnc32)[C@H](O)[C@@H]1OP(=O)([O-])[O-])[C@@H](O)C(=O)NCCC(=O)NCCS
Reaction SMILES (left to right): CCCCCCCC/C=C\CCCCCCCC(=O)OCC(O)CO.CCCCCCCC/C=C\CCCCCCCC(=O)SCCNC(=O)CCNC(=O)[C@H](O)C(C)(C)COP(=O)([O-])OP(=O)([O-])OC[C@H]1O[C@@H](N2C=NC3=C2N=CN=C3N)[C@H](O)[C@@H]1OP(=O)([O-])[O-]>>CCCCCCCC/C=C\CCCCCCCC(=O)OCC(CO)OC(=O)CCCCCCC/C=C\CCCCCCCC.CC(C)(COP(=O)([O-])OP(=O)([O-])OC[C@H]1O[C@@H](N2C=NC3=C2N=CN=C3N)[C@H](O)[C@@H]1OP(=O)([O-])[O-])[C@@H](O)C(=O)NCCC(=O)NCCS
Status: approved, chemically balanced.
Specific form of: a 1-acylglycerol + an acyl-CoA = a 1,2-diacylglycerol + CoA (RHEA:39943)

Enzymes curated in Swiss-Prot (22 proteins, 9 organisms):
- Homo sapiens (Human): DGAT1, Diacylglycerol O-acyltransferase 1 (O75907; physiological direction left-to-right; experimental; PMID:28420705); MOGAT2, 2-acylglycerol O-acyltransferase 2 (Q3SYC2; physiological direction left-to-right; experimental; PMID:12621063); AWAT2, Acyl-CoA wax alcohol acyltransferase 2 (Q6E213; physiological direction left-to-right; experimental; PMID:28420705); DGAT2L6, Diacylglycerol O-acyltransferase 2-like protein 6 (Q6ZPD8; physiological direction left-to-right; experimental; PMID:28420705); MOGAT1, 2-acylglycerol O-acyltransferase 1 (Q96PD6; physiological direction left-to-right; by similarity); DGAT2, Diacylglycerol O-acyltransferase 2 (Q96PD7; physiological direction left-to-right; experimental; PMID:28420705)
- Mus musculus (Mouse): Awat2, Acyl-CoA wax alcohol acyltransferase 2 (Q6E1M8; physiological direction left-to-right; by similarity); Mogat2, 2-acylglycerol O-acyltransferase 2 (Q80W94; physiological direction left-to-right; experimental; PMID:12730219); Mogat1, 2-acylglycerol O-acyltransferase 1 (Q91ZV4; physiological direction left-to-right; curator inference; PMID:12621063); Dgat2, Diacylglycerol O-acyltransferase 2 (Q9DCV3; physiological direction left-to-right; by similarity); Dgat1, Diacylglycerol O-acyltransferase 1 (Q9Z2A7; physiological direction left-to-right; experimental; PMID:28420705)
- Bos taurus (Bovine): MOGAT1, 2-acylglycerol O-acyltransferase 1 (Q70VZ7; physiological direction left-to-right; by similarity); DGAT2, Diacylglycerol O-acyltransferase 2 (Q70VZ8; physiological direction left-to-right; by similarity); DGAT1, Diacylglycerol O-acyltransferase 1 (Q8MK44; physiological direction left-to-right; by similarity)
- Chlorocebus aethiops (Green monkey) (Cercopithecus aethiops): DGAT1, Diacylglycerol O-acyltransferase 1 (Q9GMF1; physiological direction left-to-right; by similarity)
- Danio rerio (Zebrafish) (Brachydanio rerio): dgat2, Diacylglycerol O-acyltransferase 2 (Q4V9F0; physiological direction left-to-right; by similarity)
- Dictyostelium discoideum (Social amoeba): dgat2, Diacylglycerol O-acyltransferase 2 (Q54GC1; physiological direction left-to-right; by similarity); dgat1, Diacylglycerol O-acyltransferase 1 (Q55BH9; physiological direction left-to-right; by similarity)
- Rattus norvegicus (Rat): Dgat2, Diacylglycerol O-acyltransferase 2 (Q5FVP8; physiological direction left-to-right; by similarity); Dgat1, Diacylglycerol O-acyltransferase 1 (Q9ERM3; physiological direction left-to-right; by similarity)
- Xenopus laevis (African clawed frog): dgat2, Diacylglycerol O-acyltransferase 2 (Q6PAZ3; physiological direction left-to-right; by similarity)
- Xenopus tropicalis (Western clawed frog) (Silurana tropicalis): dgat2, Diacylglycerol O-acyltransferase 2 (Q6P342; physiological direction left-to-right; by similarity)

Literature: PMID:12621063, PMID:28420705
